S1pr1: innate immunity interactions
Curated in InnateDB. Organism: Mus musculus.

- Hdac2 interacts with S1pr1 (physical association; S1pr1 dna). chromatin immunoprecipitation assays, stem cell, blastocyst, PMID 16940178